c-Rel proto-oncogene protein
KEGG ortholog K09254
Symbol: REL

## Pathways
* Ras signaling pathway (map04014)
* Toll and Imd signaling pathway (map04624)
* Transcriptional misregulation in cancer (map05202)
* Viral carcinogenesis (map05203)

## Diseases
* Hodgkin lymphoma (H00007)
* Disorders of adaptive immunity (H02526)

## Functional classification
* KEGG Orthology (KO) > Brite Hierarchies > Protein families: genetic information processing > Transcription factors
* Transcription factors > Eukaryotic type > beta-Scaffold factors with minor groove contacts > RHR (Rel homology region) Rel/Ankyrin

## Genes in model organisms
* Homo sapiens (human): REL
* Mus musculus (house mouse): Rel
* Drosophila melanogaster (fruit fly): dl, Dif
* Rattus norvegicus (rat): Rel
* Danio rerio (zebrafish): rel

## References
* Ip YT et al. Dif, a dorsal-related gene that mediates an immune response in Drosophila. Cell 75:753-63 (1993) PMID:8242747
* Vallabhapurapu S and Karin M. Regulation and function of NF-kappaB transcription factors in the immune system. Annu Rev Immunol 27:693-733 (2009) doi:10.1146/annurev.immunol.021908.132641
